Regulator: calciol
Type: small molecule
Organism: Homo sapiens
Identifier: CHEBI:28940

Targets:
1. calciol (small molecule) up-regulates the quantity of vitamin D (small molecule) as its precursor. PMID 30080183